MNXR137190: Sphingosine-1-phosphate lyase

Reaction: C16-aldehyde + phosphoethanolamine = (4R)-hydroxysphinganine 1-phosphate
Not balanced or not checked.
Compounds:
- C16-aldehyde (MNXM10847; seedM:cpd16864)
- phosphoethanolamine (MNXM187; chebi:58190), C2H7NO4P, charge -1, SMILES [NH3+]CCOP(=O)([O-])[O-]
- (4R)-hydroxysphinganine 1-phosphate (MNXM1104415; chebi:64795), C18H39NO6P, charge -1, SMILES CCCCCCCCCCCCCC[C@@H](O)[C@@H](O)[C@@H]([NH3+])COP(=O)([O-])[O-]

The same reaction in each source database:
- ModelSEED rxn12896 (Sphingosine-1-phosphate lyase; DPL1_2): Phytosphingosine 1-phosphate = Phosphoethanolamine + C16-aldehyde
